Organism: Comamonas testosteroni KF-1
Source: RegPrecise 3
Regulator type: Transcription factor
Regulation mode: repressor
Size: 4 genes in 2 operons
Method: comparative genomics reconstruction; positions are relative to the first gene's start codon

Regulated operons:
Operon nadC-CtesDRAFT_3519
  Sites: TAATGCTCAGATTTAGCATAA at -91 (score 5.7); AAATACTCAAAATGAGCATTA at -11 (score 5.8)
  nadC (CtesDRAFT_2977): Quinolinate phosphoribosyltransferase [decarboxylating] (EC 2.4.2.19)
  CtesDRAFT_3519: Uncharacterized protein UPF0065
Operon nadA-nadB
  Site: TAATACTCAGATTGAGTATAA at -52 (score 6.2)
  nadA (CtesDRAFT_2575): Quinolinate synthetase (EC 4.1.99.-)
  nadB (CtesDRAFT_2576): L-aspartate oxidase (EC 1.4.3.16)

Regulon: NadQ regulon
Biological process: NAD biosynthesis
Regulator family: NadQ
Regulator locus tag: CtesDRAFT_2978
Regulog: NadQ - Comamonadaceae
